Ortholog: glutaminyl-peptide cyclotransferase
KEGG ortholog K00683
Symbol: QPCT
EC: 2.3.2.5

[Functional classification]
* KEGG Orthology (KO) > Brite Hierarchies > Protein families: metabolism > Peptidases and inhibitors
* Enzymes > 2. Transferases > 2.3  Acyltransferases > 2.3.2  Aminoacyltransferases > 2.3.2.5  glutaminyl-peptide cyclotransferase
* Peptidases and inhibitors > Metallo peptidases > Family M28: aminopeptidase Y family

[Genes in model organisms]
* Homo sapiens (human): QPCT, QPCTL
* Mus musculus (house mouse): Qpctl, Qpct
* Drosophila melanogaster (fruit fly): QC, isoQC
* Caenorhabditis elegans (nematode): H27A22.1
* Saccharomyces cerevisiae (budding yeast): YFR018C
* Rattus norvegicus (rat): Qpctl, Qpct
* Danio rerio (zebrafish): qpctla, qpctlb, qpct

[Cross-references]
* COG: COG2234
* GO: 0016603

[References]
* Busby WH Jr et al. An enzyme(s) that converts glutaminyl-peptides into pyroglutamyl-peptides. Presence in pituitary, brain, adrenal medulla, and lymphocytes. J Biol Chem 262:8532-6 (1987) PMID:3597387
